(E,E)-alpha-farnesene synthase/(E)-beta-ocimene synthase ((E,E)-alpha-farnesene synthase, TPS03, UniProt A4FVP2)

Organism: Arabidopsis thaliana
Cofactors: Magnesium
EC: 4.2.3.46; 4.2.3.106

Reactions catalysed:
Farnesyl pyrophosphate => Pyrophosphate + (3E,6E)-α-Farnesene
Geranyl-PP => Pyrophosphate + trans-Ocimen

Function:
(E,E)-alpha-farnesene synthase is an enzyme in the cytosol that catalyzes a reaction in the farnesene biosynthesis pathway whereby farnesyl diphosphate is converted into (E,E)-alpha-farnesene. In Arabidopsis thaliana, (E,E)-alpha-farnesene synthase is encoded by 2 differentially expressed genes (TPS02, TPS03). It requires a magnesium or manganese ion as cofactors.